MNXR132866: cytokinin dehydrogenase

Reaction: Reduced acceptor + 3-methyl-2-butenal + adenine = N(6)-dimethylallyladenine + (R)-rosmarinate + H2O
Not balanced or not checked.
Compounds:
- Reduced acceptor (MNXM1102420; sabiorkM:3063)
- 3-methyl-2-butenal (MNXM1359; chebi:15825), C5H8O, charge 0, SMILES CC(C)=CC=O
- adenine (MNXM168; chebi:16708), C5H5N5, charge 0, SMILES NC1=C2N=CNC2=NC=N1
- N(6)-dimethylallyladenine (MNXM727256; chebi:17660), C10H13N5, charge 0, SMILES CC(C)=CCNC1=C2N=CNC2=NC=N1
- (R)-rosmarinate (MNXM731509; chebi:71493), C18H15O8, charge -1, SMILES O=C(/C=C/C1=CC=C(O)C(O)=C1)O[C@H](CC1=CC(O)=C(O)C=C1)C(=O)[O-]
- H2O (WATER; mnx:WATER), H2O, charge 0, SMILES [H]O[H]
EC numbers: 1.5.99.12 (cytokinin dehydrogenase)

The same reaction in each source database:
- SABIO-RK 6668: H2O + N6-(delta2-Isopentenyl)-adenine + Rosmaric acid = Adenine + Reduced acceptor + 3-Methylbut-2-enal
